Regulog: NrdR - Corynebacteriaceae
Species: Corynebacteriaceae
Database: RegPrecise 3
Biological process: Deoxyribonucleotide biosynthesis
Effector: Deoxyribonucleotides
Regulator family: NrdR
Regulator type: Transcription factor
Regulation mode: repressor
Genomes: Corynebacterium efficiens YS-314 (5 genes); Corynebacterium glutamicum ATCC 13032 (3 genes); Corynebacterium diphtheriae NCTC 13129 (5 genes); Corynebacterium jeikeium K411 (3 genes); Corynebacterium urealyticum DSM 7109 (6 genes); Corynebacterium aurimucosum ATCC 700975 (3 genes); Corynebacterium amycolatum SK46 (3 genes); Corynebacterium kroppenstedtii DSM 44385 (3 genes)
Most common sites: CCACAAAGTATAGTGT, CTACTATATGTAGTGC, GCGCAACATGTGGGGG, TCACTAGATGTAGTGG, TCGCTACATGTGGTGG, CCACTACATATTGATT

Regulated gene orthologs, most conserved first:
- nrdH (Glutaredoxin-like protein NrdH, required for reduction of Ribonucleotide reductase class Ib): 8 of 8 genomes (CE2425, cg2789, DIP1869, jk0476, cur_1484, cauri_2113, CORAM0001_1208, ckrop_1413)
- nrdI (Ribonucleotide reduction protein NrdI): 8 of 8 genomes (CE2424, cg2787, DIP1868, jk0477, cur_1482, cauri_2112, CORAM0001_1207, ckrop_1412)
- nrdE (Ribonucleotide reductase of class Ib (aerobic), alpha subunit (EC 1.17.4.1)): 8 of 8 genomes (CE2423, cg2786, DIP1867, jk0478, cur_1481, cauri_2111, CORAM0001_1206, ckrop_1411)
- nrdD (Ribonucleotide reductase of class III (anaerobic), large subunit (EC 1.17.4.2)): 2 of 8 genomes (DIP0465, cur_0305)
- nrdG (Ribonucleotide reductase of class III (anaerobic), activating protein (EC 1.97.1.4)): 2 of 8 genomes (DIP0464, cur_0304)
